BioModels BIOMD0000000057: Sneyd2002_IP3_Receptor

Organism: Rattus rattus
Publication: PMID 11842185
Annotated as: KEGG map04020, GO:0048016, GO:0019722

This model was successfully tested on Jarnac and MathSBML. The model reproduces the time profile of "Open Probability" of the receptor as shown in Figure 4 of the publication. The value of calcium ion concentration "c" in this model is 10 microM.

Compartments: compartment (size 1) GO:0005829

Species
- Receptor: symbol R; initial 1; InterPro IPR000493
- Open State: symbol O; initial 0; InterPro IPR000493
- Inactivated State 1: symbol I1; initial 0; InterPro IPR000493
- Shut State: symbol S; initial 0; InterPro IPR000493
- Activated State: symbol A; initial 0; InterPro IPR000493
- Inactivated State 2: symbol I2; initial 0; InterPro IPR000493

Reactions
1. Receptor-Open state transition: Receptor <=> Open State
   rate = compartment * (Phi2 * IP3 * R - Phi_minus2 * O)
   with IP3 = 10
   GO:0031587, GO:0005220
2. Receptor-Inactivated state 1 transition: Receptor <=> Inactivated State 1
   rate = compartment * (Phi1 * R - (kminus1 + lminus2) * I1)
   with kminus1 = 0.04, lminus2 = 0.8
   GO:0031586
3. Open-Shut state transition: Open State <=> Shut State
   rate = compartment * (Phi3 * O - kminus3 * S)
   with kminus3 = 29.8
   GO:0031586
4. Open-Activated state transition: Open State <=> Activated State
   rate = compartment * (Phi4 * O - Phi_minus4 * A)
   GO:0031587
5. Activated-Inactivated state 2 transition: Activated State <=> Inactivated State 2
   rate = compartment * (Phi5 * A - (kminus1 + lminus2) * I2)
   with kminus1 = 0.04, lminus2 = 0.8
   GO:0031586

Rules and equations
- open_probability = (0.1 * O + 0.9 * A)^4
- Phi1 = (k1 * L1 + l2) * c / (L1 + c * (1 + L1 / L3))
- Phi2 = (k2 * L3 + l4 * c) / (L3 + c * (1 + L3 / L1))
- Phi_minus2 = (kminus2 + lminus4 * c) / (1 + c / L5)
- Phi3 = k3 * L5 / (L5 + c)
- Phi4 = (k4 * L5 + l6) * c / (L5 + c)
- Phi_minus4 = L1 * (kminus4 + lminus6) / (L1 + c)
- Phi5 = (k1 * L1 + l2) * c / (L1 + c)

Parameters
k1 = 0.64; L1 = 0.12; l2 = 1.7; lminus2 = 0.8; c = 10; L3 = 0.025; k2 = 37.4; l4 = 1.7; kminus1 = 0.04; kminus2 = 1.4; kminus3 = 29.8; lminus4 = 2.5
L5 = 54.7; k3 = 0.11; k4 = 4; l6 = 4707; kminus4 = 0.54; lminus6 = 11.4; IP3 = 10